Tylosin acetate isovalerte (JAN)
KEGG drug D09809

Efficacy:
  Antibacterial, Protein biosynthesis inhibitor

Targets:
  50S ribosomal subunit

Pathways of the targets:
  Ribosome (ko03010)

Class:
  Antibacterial
  DG01551  Macrolide antibiotic
  DG01876  16-Membered ring macrolide antibiotic

Classification:
  Drug groups > Antibacterial > DG01551  Macrolide antibiotic > DG01876  16-Membered ring macrolide antibiotic > DG01436  Tylosin
  Antimicrobials > Antibacterials > Protein biosynthesis inhibitor > Macrolide

Comment:
  Chemical structure group: DG01436

Cross-references:
  PubChem: 124490549
